Organism: Tetradesmus obliquus (Green alga) (Acutodesmus obliquus)

Member: Light-independent protochlorophyllide reductase subunit B, gene chlB, UniProt Q1KVW2, EC 1.3.7.7
  chlorophyllide a + oxidized 2[4Fe-4S]-[ferredoxin] + 2 ADP + 2 phosphate = protochlorophyllide a + reduced 2[4Fe-4S]-[ferredoxin] + 2 ATP + 2 H2O [RHEA:28202]
  Cofactors: [4Fe-4S] cluster
  Location: Plastid, chloroplast
  Function: Component of the dark-operative protochlorophyllide reductase (DPOR) that uses Mg-ATP and reduced ferredoxin to reduce ring D of protochlorophyllide (Pchlide) to form chlorophyllide a (Chlide). This reaction is light-independent. The NB-protein (ChlN-ChlB) is the catalytic component of the complex.
  Evidence for the pathway: by sequence model
Member: Light-independent protochlorophyllide reductase iron-sulfur ATP-binding protein, gene chlL, UniProt Q1KVR9, EC 1.3.7.7
  chlorophyllide a + oxidized 2[4Fe-4S]-[ferredoxin] + 2 ADP + 2 phosphate = protochlorophyllide a + reduced 2[4Fe-4S]-[ferredoxin] + 2 ATP + 2 H2O [RHEA:28202]
  Cofactors: [4Fe-4S] cluster
  Location: Plastid, chloroplast
  Evidence for the pathway: by sequence model
Member: Light-independent protochlorophyllide reductase subunit N, gene chlN, UniProt Q1KVX6, EC 1.3.7.7
  chlorophyllide a + oxidized 2[4Fe-4S]-[ferredoxin] + 2 ADP + 2 phosphate = protochlorophyllide a + reduced 2[4Fe-4S]-[ferredoxin] + 2 ATP + 2 H2O [RHEA:28202]
  Cofactors: [4Fe-4S] cluster
  Location: Plastid, chloroplast
  Function: Component of the dark-operative protochlorophyllide reductase (DPOR) that uses Mg-ATP and reduced ferredoxin to reduce ring D of protochlorophyllide (Pchlide) to form chlorophyllide a (Chlide). This reaction is light-independent. The NB-protein (ChlN-ChlB) is the catalytic component of the complex.
  Evidence for the pathway: by sequence model

Pathway: chlorophyll biosynthesis (light-independent) (porphyrin-containing compound metabolism) in Tetradesmus obliquus (Green alga) (Acutodesmus obliquus).
